# GTF2A1 (general transcription factor IIA subunit 1)

Organism: Homo sapiens
Source: PhosphoSitePlus regulatory sites

Modified sites with a known effect (4):
- S280 phosphorylation: VDGTGDTsSEEDEDE | domain TFIIA | process: transcription, induced | PMID 11278496
- S281 phosphorylation: DGTGDTSsEEDEDEE | domain TFIIA | process: transcription, induced | PMID 11278496
- S316 phosphorylation: VEEEPLNsEDDVSDE | domain TFIIA | process: transcription, induced | PMID 11278496
- S321 phosphorylation: LNSEDDVsDEEGQEL | domain TFIIA | process: transcription, induced | PMID 11278496

Protein type: Transcription, coactivator/corepressor
UniProt: P52655
